OR56A1 (olfactory receptor, family 56, subfamily A, member 1)
Signalling relations curated in SPIKE. Organism: Homo sapiens.

- Member of: Olfactory receptors-F56 (family)